Caption: Schematic diagram of postharvest abiotic stress of tomato fruit and oxidative stress response. Fruit exposure to postharvest abiotic stress conditions such as wounding, chilling temperature, CO2/O2 injury, and dehydration, provoke a significant increase in ethylene (C2H4) and reactive oxygen species (ROS), which in low concentration serve as signaling molecules to regulate biological and physiological processes, whereas in high concentration can cause important damage to molecules and cell structure. Fruits organize an elaborate antioxidant network system as a defense mechanism, with AsA playing an important role especially by the robust enhancement of the AsA-GSH pathway, accompanied by a slower response of AsA biosynthesis.
Paper: Regulation of Vitamin C Accumulation for Improved Tomato Fruit Quality and Alleviation of Abiotic Stress. Ifigeneia Mellidou, et al. Genes (Basel). 2021 May;12(5):694. PMC8148108, F2
Pathway figure: Vitamin C Accumulation for Improved Tomato Fruit Quality and Alleviation of Abiotic Stress
